Caption: Synthetic Pathway Employed for the Synthesis of the New Series of CBR Ligands
Paper: Conformational
Restriction of Designer Drugs Reveals
Subtype-Selective and Biased CB2 Agonists with Neuroprotective
Effects. Claudia Gioé-Gallo, et al. J Med Chem. 2025 Aug 12;68(16). PMC12406204, F1
Pathway figure: Synthetic Pathway Employed for the Synthesis of the New Series of CBR Ligands
